MNXR180159: Ferredoxin--NADP(+) reductase

Reaction: NADP(+) (MNXM5) + Reduced flavodoxin (MNXM727504) = Oxidized flavodoxin (MNXM727220) + NADPH (MNXM738702)
Not balanced or not checked.
Compounds:
- NADP(+) (MNXM5; chebi:58349), C21H25N7O17P3, charge -3, SMILES NC(=O)C1=CC=C[N+]([C@@H]2O[C@H](COP(=O)([O-])OP(=O)([O-])OC[C@H]3O[C@@H](N4C=NC5=C4N=CN=C5N)[C@H](OP(=O)([O-])[O-])[C@@H]3O)[C@@H](O)[C@H]2O)=C1
- Reduced flavodoxin (MNXM727504; seedM:cpd12173)
- Oxidized flavodoxin (MNXM727220; seedM:cpd12207)
- NADPH (MNXM738702; chebi:57783), C21H26N7O17P3, charge -4, SMILES NC(=O)C1=CN([C@@H]2O[C@H](COP(=O)([O-])OP(=O)([O-])OC[C@H]3O[C@@H](N4C=NC5=C4N=CN=C5N)[C@H](OP(=O)([O-])[O-])[C@@H]3O)[C@@H](O)[C@H]2O)C=CC1
EC numbers: 1.18.1.2 (ferredoxin--NADP(+) reductase)

The same reaction in each source database:
- ModelSEED rxn32427 (Ferredoxin--NADP(+) reductase; rxn291_p): NADP + H+ + Reduced flavodoxin = NADPH + Oxidized flavodoxin
